Pathway: N(7)-methylguanine-tRNA biosynthesis
Organism: Helicobacter hepaticus (strain ATCC 51449 / 3B1)

Class: tRNA modification

Member: tRNA (guanine-N(7)-)-methyltransferase, gene trmB (HH_0785), UniProt Q7VI24, EC 2.1.1.33
  guanosine(46) in tRNA + S-adenosyl-L-methionine = N(7)-methylguanosine(46) in tRNA + S-adenosyl-L-homocysteine [RHEA:42708]
  Evidence for the pathway: by sequence model
